Measured equilibrium constants and enthalpies of enzyme-catalysed reactions
UTP(aq) + N-acetyl--D-glucosamine 1-phosphate(aq) = UDP-N-acetyl-D-glucosamine(aq) + pyrophosphate(aq)
  Strominger J.L.; Smith M.S.; J. Biol. Chem.; 234 1822 (1959). Method: chromatography and spectrophotometry. Buffer: Tris (0.1 mol dm-3).
  - K' 0.5, T 310.15 K, pH 7.4, rating C

Thermodynamics of the reactions of UDP-N-acetylglucosamine pyrophosphorylase (EC 2.7.7.23), NIST TECRDB.